The Trypanosoma Archaic Translocase of the Outer Membrane (T-ATOM) Family (TC 3.A.35)
============================================================

Transporter Classification Database family. Class 3: Primary Active Transporters; subclass 3.A: P-P-bond-hydrolysis-driven transporters. 1 transport systems.

3.A.35.1.1  The Trypanosoma Archaic Translocase of the Outer Membrane (T-ATOM) system in hydrogenosome TOM complexes may have arisen from TOM complexes of the Mitochondrial Protein Translocase (MPT) Family (TC# 3.A.8), and therefore, some of the members of both families may be homologous. The proteins of the T-ATOM family include:
  Example: 1. ATOM40 (TOM40-like), PWV02635.1), a porin of 350 aas in Tryptomonas cruzi. A homolog is listed under TC# 1.B.8.8.5. 2. Small Hsp20 of 142 aas (AXL08036.1) of Trypanosoma cruzi. This protein is a member of the α-Crystallin Chaparone (CryA) Family (TC# 8.A.172) 3. ATOM69 (TOM70-like), (618 aas, AXL07972.1) of T. cruzi 4. ATOM46 (TOM20-like), 412 aas, PWV00646.1) of T. cruzi [1. ATOM40 (TOM40-like), PWV02635.1), a porin of 350 aas in Trypanosoma cruzi. A homolog is listed under TC# 1.B.8.8.5. 2. Small Hsp20 of 142 aas (AXL08036.1) of T. cruzi. 3. ATOM69 (TOM70-like), (618 aas, AXL07972.1) of T. cruzi 4. ATOM46 (TOM20-like), 412 aas, PWV00646.1) of T. cruzi Other protein constituents may also be present in this complex., ATOM complex of Trypanosoma cruzi.]
  Substrates: protein
  Proteins: PWV02635.1 - Trypanosoma; AXL08036.1 - Trypanosoma; AXL07972.1 - Trypanosoma; PWV00646.1 - Trypanosoma